VDAC1P8 (Homo sapiens): relations recorded in Comparative Toxicogenomics Database

VDAC1P8 is affected by aristolochic acid A [PMID 33212167]; methylparaben [PMID 31745603].